Kinetic measurements of one enzymatic reaction
Rattus norvegicus: (S)-2-hydroxy-acid oxidase (EC 1.1.3.15), Hao2 (Q07523). Source: Rat kidney L-alpha-hydroxy acid oxidase: isolation of enzyme with one flavine coenzyme per two subunits (PMID 1148170).
  - forward direction; tissue kidney; rate law Michaelis-Menten; pH 8.4, 25 °C; Vmax 7.383e-06 mol s^-1 g^-1, Km(2-Hydroxyvalerate) 0.013 M
Rattus norvegicus: (S)-2-hydroxy-acid oxidase (EC 1.1.3.15), Hao2 (Q07523). Source: Rat kidney L-2-hydroxyacid oxidase. Structural and mechanistic comparison with flavocytochrome b2 from baker's yeast (PMID 3061453).
  - forward direction; tissue kidney; pH 7, 30 °C; Km(2-Hydroxyvalerate) 0.00035 ± 2e-05 M, Vmax 0.0001417 ± 5e-06 katal g^-1
  - forward direction; tissue kidney; pH 7.5, 30 °C; Km(2-Hydroxyvalerate) 0.00025 ± 3e-05 M, Vmax 0.0004 ± 5e-05 katal g^-1

Reaction: O2 + 2-Hydroxyvalerate <-> H2O2 + 2-Oxopentanoate (SABIO-RK)